Organism: Bacillus subtilis 168
Source: SubtiWiki

Genes in order:
1. yocC (BSU_19160): unknown
2. yocD (BSU_19170): unknown

Operon: yocC to yocD operon
